Pathway figure: Proinflammatory pathways regulated by LRP-1: The interaction between LRP-1 and ApoE represses the formation of IRAK1–TRAF6 complex and therefore the NFKB-mediated pathway
Paper: From the low-density lipoprotein receptor–related protein 1 to neuropathic pain: a potentially novel target. Patricia García-Fernández, et al. Pain Rep. 2021;6(1):e898. PMC8108589, Figure 1
Candidate Homo sapiens genes, from OCR of the figure and alias matching: APOE, LRP1, TLR4, MYD88, IRAK1, IRF3, TRAF6, IL16, CCL2

Caption: Proinflammatory pathways regulated by LRP-1: The interaction between LRP-1 and ApoE represses the formation of IRAK1–TRAF6 complex and therefore the NFκB-mediated pathway. Shedding of LRP-1 releases the extracellular soluble LRP-1 (sLRP-1) and the intracellular domain (ICDLRP-1). ICDLRP-1 can translocate to the nucleus and arrest IRF-3, inhibiting the TRIF-mediated pathway. Likewise, cytoplasmic ICDLRP-1 can arrest p-JNK, inhibit its translocation to the nucleus, and therefore suppress this MAPK pathway. Images from https://smart.servier.com/, under the Creative Common Attribution 3.0 Unported Licence. ApoE, apolipoprotein E; CCL2/3/4, chemokine (C-C motif) ligand 2/3/4; ECM, extracellular matrix; ICM, intracellular matrix; IFN-β, interferon β, IL-1β, interleukin 1β; IL-6, interleukin 6; IRAK1, interleukin-1 receptor–associated kinase 1; IRF-3, interferon regulatory factor 3; JNK, c-Jun N-terminal kinase; LDL, low-density lipoprotein; LRP-1, low-density lipoprotein receptor-related protein 1; miR-155, microRNA 155; MyD88, myeloid differentiation primary response gene 88; NFκB, nuclear factor kappa-light-chain-enhancer of activated B cells; TNFα, tumor necrosis factor α; TRAF6, TNF receptor–associated factor 6; TRIF, TIR domain–containing adapter-inducing interferon β.
